Regulog: SoxR - Shewanellaceae
Species: Shewanellaceae
Database: RegPrecise 3
Biological process: Superoxide stress response
Effector: Paraquat
Regulator family: MerR
Regulator type: Transcription factor
Regulation mode: repressor
Genomes: Shewanella piezotolerans WP3 (3 genes); Shewanella denitrificans OS217 (3 genes); Shewanella frigidimarina NCIMB 400 (2 genes); Shewanella loihica PV-4 (2 genes); Shewanella amazonensis SB2B (2 genes); Shewanella woodyi ATCC 51908 (1 genes)
Most common sites: ATCTCAAGTTAACTTTAGAT, ACCTCAAGTTAACTTGATGT, ACCTCAAGTTAGCTTGAGGT, ACCTCAAGTTAGCTTGAGCT, ACCTCAAGCTAACTTGAGGT, ACCTAAAGCTAACTTGAGGT

Regulated gene orthologs, most conserved first:
- soxR (Redox-sensitive transcriptional activator, MerR family): 6 of 6 genomes (swp_2307, Sden_2125, Sfri_1565, Shew_0423, Sama_3347, Swoo_3439)
- PF00903 (Glyoxalase/bleomycin resistance protein/dioxygenase): 2 of 6 genomes (Sden_2124, Sfri_1566)
- PF11158 (Protein of unknown function DUF2938): 2 of 6 genomes (Shew_0422, Sama_3348)
- acrA (Probable RND efflux membrane fusion protein): 1 of 6 genomes (swp_2308)
- acrB (RND multidrug efflux transporter): 1 of 6 genomes (swp_2309)
- Sden_0647 (Endoribonuclease L-PSP): 1 of 6 genomes (Sden_0647)
